Pyrimidine Metabolism in Homo sapiens
Subsystem of Bordbar2011_TissueSpecific-Hepatocyte_MetabolicNetwork (BioModels MODEL1111070001), a genome-scale metabolic model of Homo sapiens. It holds 3 reactions and 12 genes.

1. uridine kinase (GTP:Uridine), EC 2.7.1.48
   GTP + Uridine -> GDP + H+ + UMP  (cytoplasm)
   Genes: NM_012474.3 or NM_031432.1

2. nucleoside-diphophate kinase (ATP:IDP), EC 2.7.4.6
   ATP + IDP <-> ADP + ITP  (cytoplasm)
   Genes: (NM_000269.2 and NM_001018137.1) or (NM_000269.2 and NM_001018139.1) or (NM_002512.2 and NM_198175.1) or NM_005793.3 or (NM_001018139.1 and NM_198175.1) or (NM_001018137.1 and NM_198175.1) or (NM_000269.2 and NM_001018138.1) or NM_002513.2 or NM_197972.1 or (NM_001018138.1 and NM_198175.1) or (NM_000269.2 and NM_002512.2) or NM_013330.3

3. uridine kinase (ITP:Uridine), EC 2.7.1.48
   ITP + Uridine -> H+ + IDP + UMP  (cytoplasm)
   Genes: NM_012474.3 or NM_031432.1

Genes: NM_000269.2, NM_001018137.1, NM_001018139.1, NM_002512.2, NM_198175.1, NM_005793.3, NM_001018138.1, NM_002513.2, NM_197972.1, NM_013330.3, NM_012474.3, NM_031432.1